res2 regulon
Schizosaccharomyces pombe, Gene Ontology annotations (PomBase)

Regulator gene: SPAC22F3.09c, MBF transcription factor complex subunit Res2

Activated targets (4):
- cdc22 (SPAC1F7.05), ribonucleoside reductase large subunit Cdc22: target of RNA polymerase II cis-regulatory region sequence-specific DNA binding, high-throughput direct assay, PMID 40015273; target of DNA-binding transcription activator activity, RNA polymerase II-specific, experiment, PMID 14648198
- cig2 (SPAPB2B4.03), G1/S-specific B-type cyclin Cig2: target of RNA polymerase II cis-regulatory region sequence-specific DNA binding, high-throughput direct assay, PMID 40015273; target of DNA-binding transcription activator activity, RNA polymerase II-specific, mutant phenotype, PMID 7909513
- rec8 (SPBC29A10.14), meiotic cohesin complex kleisin subunit Rec8: target of DNA-binding transcription activator activity, RNA polymerase II-specific, experiment, PMID 14648198
- rec11 (SPCC4E9.01c), meiotic cohesin complex STAG protein Rec11: target of DNA-binding transcription activator activity, RNA polymerase II-specific, experiment, PMID 14648198

Repressed targets (1):
- cnp1 (SPBC1105.17), centromere-specific histone H3 CENP-A: target of negative regulation of transcription by RNA polymerase II, experiment, during or as part of mitotic S phase, PMID 30635289; target of negative regulation of transcription by RNA polymerase II, experiment, during or as part of mitotic G2 phase, PMID 30635289; target of negative regulation of transcription by RNA polymerase II, experiment, during or as part of mitotic M phase, PMID 30635289

Targets with no stated sign (58):
- pds5 (SPAC110.02), sister chromatid cohesion factor Pds5: target of RNA polymerase II cis-regulatory region sequence-specific DNA binding, high-throughput direct assay, PMID 40015273
- srw1 (SPAC144.13c), substrate-specific mitotic G1 APC coactivator Srw1/Ste9: target of RNA polymerase II cis-regulatory region sequence-specific DNA binding, high-throughput direct assay, PMID 40015273
- klp8 (SPAC144.14), kinesin-like protein Klp8: target of RNA polymerase II cis-regulatory region sequence-specific DNA binding, high-throughput direct assay, PMID 40015273
- cdt2 (SPAC17H9.19c), WD repeat protein Cdt2: target of RNA polymerase II cis-regulatory region sequence-specific DNA binding, high-throughput direct assay, PMID 40015273
- psc3 (SPAC17H9.20), mitotic cohesin complex non-SMC subunit Psc3: target of RNA polymerase II cis-regulatory region sequence-specific DNA binding, high-throughput direct assay, PMID 40015273
- hhf1 (SPAC1834.03c), histone H4 h4.1: target of RNA polymerase II cis-regulatory region sequence-specific DNA binding, high-throughput direct assay, PMID 40015273
- hht1 (SPAC1834.04), histone H3 h3.1: target of RNA polymerase II cis-regulatory region sequence-specific DNA binding, high-throughput direct assay, PMID 40015273
- rho1 (SPAC1F7.04), Rho family GTPase Rho1: target of RNA polymerase II cis-regulatory region sequence-specific DNA binding, high-throughput direct assay, PMID 40015273
- spk1 (SPAC31G5.09c), MAP kinase Spk1: target of RNA polymerase II cis-regulatory region sequence-specific DNA binding, high-throughput direct assay, PMID 40015273
- eta2 (SPAC31G5.10), RNA polymerase I termination factor, Myb family Eta2: target of RNA polymerase II cis-regulatory region sequence-specific DNA binding, high-throughput direct assay, PMID 40015273
- mfm2 (SPAC513.03), M-factor precursor Mfm2: target of RNA polymerase II cis-regulatory region sequence-specific DNA binding, high-throughput direct assay, PMID 40015273
- SPOM_SPAC513.04 (SPAC513.04), uncharacterized protein: target of RNA polymerase II cis-regulatory region sequence-specific DNA binding, high-throughput direct assay, PMID 40015273
- ams1 (SPAC513.05), alpha-mannosidase: target of RNA polymerase II cis-regulatory region sequence-specific DNA binding, high-throughput direct assay, PMID 40015273
- dut1 (SPAC644.05c), deoxyuridine 5'-triphosphate nucleotidohydrolase: target of RNA polymerase II cis-regulatory region sequence-specific DNA binding, high-throughput direct assay, PMID 40015273
- mrc1 (SPAC694.06c), claspin: target of RNA polymerase II cis-regulatory region sequence-specific DNA binding, high-throughput direct assay, PMID 40015273
- tos4 (SPAP14E8.02), transcription factor: target of RNA polymerase II cis-regulatory region sequence-specific DNA binding, high-throughput direct assay, PMID 40015273
- mei3 (SPBC119.04), meiosis inducing protein Mei3;protein Mei3: target of RNA polymerase II cis-regulatory region sequence-specific DNA binding, high-throughput direct assay, PMID 40015273
- rti1 (SPBC119.14), DNA repair and recombination protein: target of RNA polymerase II cis-regulatory region sequence-specific DNA binding, high-throughput direct assay, PMID 40015273
- pht1 (SPBC11B10.10c), histone H2A.Z-like protein Pht1: target of RNA polymerase II cis-regulatory region sequence-specific DNA binding, high-throughput direct assay, PMID 40015273
- mef1 (SPBC1306.01c), mitochondrial translation elongation factor G: target of RNA polymerase II cis-regulatory region sequence-specific DNA binding, high-throughput direct assay, PMID 40015273
- trm734 (SPBC1306.02), protein Trm734: target of RNA polymerase II cis-regulatory region sequence-specific DNA binding, high-throughput direct assay, PMID 40015273
- cdc18 (SPBC14C8.07c), MCM loader: target of RNA polymerase II cis-regulatory region sequence-specific DNA binding, high-throughput direct assay, PMID 40015273
- mrpl24 (SPBC14C8.10), mitochondrial 54S ribosomal protein bL28m: target of RNA polymerase II cis-regulatory region sequence-specific DNA binding, high-throughput direct assay, PMID 40015273
- SPOM_SPBC1778.03C (SPBC1778.03c), NADH pyrophosphatase: target of RNA polymerase II cis-regulatory region sequence-specific DNA binding, high-throughput direct assay, PMID 40015273
- spo6 (SPBC1778.04), Spo4-Spo6 kinase complex regulatory subunit Spo6: target of RNA polymerase II cis-regulatory region sequence-specific DNA binding, high-throughput direct assay, PMID 40015273
- suc22 (SPBC25D12.04), ribonucleotide reductase small subunit Suc22: target of RNA polymerase II cis-regulatory region sequence-specific DNA binding, high-throughput direct assay, PMID 40015273
- ppk25 (SPBC32C12.03c), serine/threonine protein kinase Ppk25: target of RNA polymerase II cis-regulatory region sequence-specific DNA binding, high-throughput direct assay, PMID 40015273
- cdc10 (SPBC336.12c), DNA-binding transcription factor, MBF transcription factor complex subunit Cdc10: target of RNA polymerase II cis-regulatory region sequence-specific DNA binding, high-throughput direct assay, PMID 40015273
- fes1 (SPBC3B9.01), Hsp70 nucleotide exchange factor: target of RNA polymerase II cis-regulatory region sequence-specific DNA binding, high-throughput direct assay, PMID 40015273
- wpl1 (SPBC428.17c), WAPL family protein: target of RNA polymerase II cis-regulatory region sequence-specific DNA binding, high-throughput direct assay, PMID 40015273
- cdt1 (SPBC428.18), DNA replication licensing factor Cdt1: target of RNA polymerase II cis-regulatory region sequence-specific DNA binding, high-throughput direct assay, PMID 40015273
- egt2 (SPBC660.12c), ergothioneine biosynthesis methyltransferase Egt2: target of RNA polymerase II cis-regulatory region sequence-specific DNA binding, high-throughput direct assay, PMID 40015273
- ssb1 (SPBC660.13c), DNA replication factor A subunit Ssb1: target of RNA polymerase II cis-regulatory region sequence-specific DNA binding, high-throughput direct assay, PMID 40015273
- mik1 (SPBC660.14), M phase inhibitor protein kinase Mik1: target of RNA polymerase II cis-regulatory region sequence-specific DNA binding, high-throughput direct assay, PMID 40015273
- pfh1 (SPBC887.14c), DNA repair and recombination protein: target of RNA polymerase II cis-regulatory region sequence-specific DNA binding, high-throughput direct assay, PMID 40015273
- ste6 (SPCC1442.01), RasGEF Ste6: target of RNA polymerase II cis-regulatory region sequence-specific DNA binding, high-throughput direct assay, PMID 40015273
- ptl1 (SPCC1450.16c), triacylglycerol lipase Ptl1: target of RNA polymerase II cis-regulatory region sequence-specific DNA binding, high-throughput direct assay, PMID 40015273
- ams2 (SPCC290.04), GATA-type transcription factor Ams2: target of RNA polymerase II cis-regulatory region sequence-specific DNA binding, high-throughput direct assay, PMID 40015273
- dfp1 (SPCC550.13), Hsk1-Dfp1 kinase complex regulatory subunit Dfp1: target of RNA polymerase II cis-regulatory region sequence-specific DNA binding, high-throughput direct assay, PMID 40015273
- kpa1 (SPCC553.07c), DinB-like DNA repair polymerase kappa: target of RNA polymerase II cis-regulatory region sequence-specific DNA binding, high-throughput direct assay, PMID 40015273
- duc1 (SPCC594.01), protein duc1: target of RNA polymerase II cis-regulatory region sequence-specific DNA binding, high-throughput direct assay, PMID 40015273
- SPOM_SPCC63.13 (SPCC63.13), DNAJ (Hsp40) chaperone family protein: target of RNA polymerase II cis-regulatory region sequence-specific DNA binding, high-throughput direct assay, PMID 40015273
- eis1 (SPCC63.14), eisosome assembly protein Eis1: target of RNA polymerase II cis-regulatory region sequence-specific DNA binding, high-throughput direct assay, PMID 40015273
- SPOM_SPCC70.08C (SPCC70.08c), methyltransferase: target of RNA polymerase II cis-regulatory region sequence-specific DNA binding, high-throughput direct assay, PMID 40015273
- mug9 (SPCC70.09c), protein mug9: target of RNA polymerase II cis-regulatory region sequence-specific DNA binding, high-throughput direct assay, PMID 40015273
- SPOM_SPCC70.10 (SPCC70.10), uncharacterized protein: target of RNA polymerase II cis-regulatory region sequence-specific DNA binding, high-throughput direct assay, PMID 40015273
- SPOM_SPCPB1C11.02 (SPCPB1C11.02), amino-acid permease: target of RNA polymerase II cis-regulatory region sequence-specific DNA binding, high-throughput direct assay, PMID 40015273
- SPOM_SPCTRNASER.13 (SPCTRNASER.13), tRNA-Ser: target of RNA polymerase II cis-regulatory region sequence-specific DNA binding, high-throughput direct assay, PMID 40015273
- SPOM_SPNCRNA.1126 (SPNCRNA.1126), ncRNA: target of RNA polymerase II cis-regulatory region sequence-specific DNA binding, high-throughput direct assay, PMID 40015273
- SPOM_SPNCRNA.1133 (SPNCRNA.1133), ncRNA: target of RNA polymerase II cis-regulatory region sequence-specific DNA binding, high-throughput direct assay, PMID 40015273
- SPOM_SPNCRNA.1495 (SPNCRNA.1495), ncRNA: target of RNA polymerase II cis-regulatory region sequence-specific DNA binding, high-throughput direct assay, PMID 40015273
- SPOM_SPNCRNA.1547 (SPNCRNA.1547), ncRNA: target of RNA polymerase II cis-regulatory region sequence-specific DNA binding, high-throughput direct assay, PMID 40015273
- SPOM_SPNCRNA.1548 (SPNCRNA.1548), ncRNA: target of RNA polymerase II cis-regulatory region sequence-specific DNA binding, high-throughput direct assay, PMID 40015273
- SPOM_SPNCRNA.1653 (SPNCRNA.1653), ncRNA: target of RNA polymerase II cis-regulatory region sequence-specific DNA binding, high-throughput direct assay, PMID 40015273
- SPOM_SPNCRNA.324 (SPNCRNA.324), ncRNA: target of RNA polymerase II cis-regulatory region sequence-specific DNA binding, high-throughput direct assay, PMID 40015273
- SPOM_SPNCRNA.359 (SPNCRNA.359), ncRNA: target of RNA polymerase II cis-regulatory region sequence-specific DNA binding, high-throughput direct assay, PMID 40015273
- SPOM_SPNCRNA.71 (SPNCRNA.71), ncRNA: target of RNA polymerase II cis-regulatory region sequence-specific DNA binding, high-throughput direct assay, PMID 40015273
- SPOM_SPNCRNA.872 (SPNCRNA.872), ncRNA: target of RNA polymerase II cis-regulatory region sequence-specific DNA binding, high-throughput direct assay, PMID 40015273
